Ortholog: low-affinity inorganic phosphate transporter
KEGG ortholog K16322
Symbol: pit

## Functional classification
KEGG Orthology (KO) > Brite Hierarchies > Protein families: signaling and cellular processes > Transporters
Transporters > Other transporters > Electrochemical potential-driven transporters

## Genes in model organisms
Escherichia coli K-12 MG1655: pitB, pitA
Pseudomonas aeruginosa PAO1: PA4292

## Cross-references
COG: COG0306
GO: 0005315
TC: 2.A.20.1

## References
Harris RM et al. Characterization of PitA and PitB from Escherichia coli. J Bacteriol 183:5008-14 (2001) doi:10.1128/JB.183.17.5008-5014.2001
Hoffer SM et al. Activation by gene amplification of pitB, encoding a third phosphate transporter of Escherichia coli K-12. J Bacteriol 183:4659-63 (2001) doi:10.1128/JB.183.15.4659-4663.2001
